3-heptyl-2,4-dihydroxy-6-methylbenzoyl-[pks] (cpd48487) in ModelSEED biochemistry

formula C28H44N3O11PR2S, charge 0; SMILES *[NH2+][C@@H](COP(=O)([O-])OCC(C)(C)[C@@H](O)C(=O)NCCC(=O)NCCSC(=O)c1c(O)cc(O)cc1CCCCCCC)C(*)=O

Synonyms: 3-heptyl-2,4-dihydroxy-6-methylbenzoyl-[polyketide synthase]

MetaCyc 3-heptyl-24-dihydroxy-6-methylbenzoyl-pks

Formed in:
- 3 H+ + 3 Malonyl-CoA + Octanoyl-CoA + Polyketide-ACP-Proteins <=> H2O + 4 CoA + 3 CO2 + 3-heptyl-2,4-dihydroxy-6-methylbenzoyl-[pks] (rxn60597)
Consumed in:
- H2O + 3-heptyl-2,4-dihydroxy-6-methylbenzoyl-[pks] + orsellinoyl-[pks] <=> H+ + 2 Polyketide-ACP-Proteins + 4-O-demethylsphaerophorin (rxn59689)